One subsystem of OptFlux repository model iOD907, a genome-scale metabolic model of Kluyveromyces lactis NRRL Y-1140: 1 reaction and 1 gene.

- C01144 (S)-3-Hydroxybutanoyl-CoA ⇌ C00001 H2O + C00877 Crotonoyl-CoA in the cytoplasmic. R03026 C3 ((S)-3-Hydroxybutanoyl-CoA<=>Crotonoyl-CoA+H2O) (EC 4.2.1.17, 4.2.1.55), encoded by FOX2_KLULA_KLLA0E13817g.

Subsystem: Aminobenzoate degradation and Benzoate degradation and Butanoate metabolism and Carbon fixation pathways in prokaryotes and Fatty acid metabolism and Lysine degradation and Tryptophan metabolism